1,2-dibromo-4-(1,2-dibromoethyl)cyclohexane
Larus argentatus, Comparative Toxicogenomics Database, MeSH C517232

Effects on cell and tissue processes:
- 1,2-dibromo-4-(1,2-dibromoethyl)cyclohexane analog results in decreased cell population proliferation, in Embryonic Structures, Hepatocytes, Cells, Cultured (PMID 24273086)
- 1,2-dibromo-4-(1,2-dibromoethyl)cyclohexane results in decreased cell population proliferation, in Embryonic Structures, Hepatocytes, Cells, Cultured (PMID 24273086)
